Tumor necrosis factor-mediated signaling pathway 1 (Mouse)
Organism: Mus musculus
Type: Gene Ontology causal activity model

Activities in causal order:
1. protein-macromolecule adaptor activity, enabled by Sharpin (part of LUBAC complex) [PMID 34755089]
   part of: positive regulation of canonical NF-kappaB signal transduction (part of tumor necrosis factor-mediated signaling pathway) [PMID 34755089]; protein polyubiquitination
   is causally upstream of, positive effect (+) step 8 (Rnf31 ubiquitin protein ligase activity) [PMID 34755089]; step 7 (Rbck1 ubiquitin ligase activator activity) [PMID 34755089]
2. receptor ligand activity, enabled by Tnf [PMID 2989794]
   part of: positive regulation of canonical NF-kappaB signal transduction (part of tumor necrosis factor-mediated signaling pathway) [PMID 2989794, PMID 7525730]
   directly positively regulates (+) step 3 (Tnfrsf1a signaling receptor activity) [PMID 1647956]
3. signaling receptor activity, enabled by Tnfrsf1a [PMID 1647956]
   part of: positive regulation of canonical NF-kappaB signal transduction (part of tumor necrosis factor-mediated signaling pathway) [PMID 7525730]
   directly positively regulates (+) step 4 (Tradd signaling adaptor activity) [PMID 8565075]
4. signaling adaptor activity, enabled by Tradd [PMID 8565075]
   part of: positive regulation of canonical NF-kappaB signal transduction (part of tumor necrosis factor-mediated signaling pathway) [PMID 18641653]
   is causally upstream of step 5 (Traf2 signaling adaptor activity) [PMID 8565075]
5. signaling adaptor activity, enabled by Traf2 [PMID 8565075]
   input: Birc2 [PMID 19815541]; Ripk1 [PMID 19815541]
   part of: positive regulation of canonical NF-kappaB signal transduction (part of tumor necrosis factor-mediated signaling pathway) [PMID 19815541, PMID 8565075]
   provides input for step 6 (Birc2 ubiquitin-protein transferase activity) [PMID 19815541]
6. ubiquitin-protein transferase activity, enabled by Birc2 [PMID 19815541]
   input: Ripk1 [PMID 19815541]
   part of: positive regulation of canonical NF-kappaB signal transduction (part of tumor necrosis factor-mediated signaling pathway) [PMID 19815541]
   directly positively regulates (+) step 7 (Rbck1 ubiquitin ligase activator activity) [PMID 34755089]
7. ubiquitin ligase activator activity, enabled by Rbck1 (part of LUBAC complex) [PMID 34755089]
   part of: positive regulation of canonical NF-kappaB signal transduction (part of tumor necrosis factor-mediated signaling pathway) [PMID 34755089]; protein polyubiquitination [PMID 34755089]
   directly positively regulates (+) step 8 (Rnf31 ubiquitin protein ligase activity) [PMID 34755089]
8. ubiquitin protein ligase activity, enabled by Rnf31 (part of LUBAC complex) [PMID 19136968]
   input: Ripk1; Ikbkg [PMID 19136968]
   part of: positive regulation of canonical NF-kappaB signal transduction (part of tumor necrosis factor-mediated signaling pathway) [PMID 19136968]; protein polyubiquitination [PMID 19136968]
   directly positively regulates (+) step 10 (Ikbkg signaling adaptor activity) [PMID 34755089]; step 9 (Ripk1 signaling adaptor activity)
9. signaling adaptor activity, enabled by Ripk1 [PMID 18641653]
   part of: positive regulation of canonical NF-kappaB signal transduction (part of tumor necrosis factor-mediated signaling pathway) [PMID 9529147]
   directly positively regulates (+) step 10 (Ikbkg signaling adaptor activity) [PMID 9529147]
10. signaling adaptor activity, enabled by Ikbkg [PMID 9657155]
   part of: canonical NF-kappaB signal transduction (part of tumor necrosis factor-mediated signaling pathway) [PMID 9657155]
   directly positively regulates (+) step 12 (Chuk IkappaB kinase activity) [PMID 9657155]; step 11 (Ikbkb IkappaB kinase activity)
11. IkappaB kinase activity, enabled by Ikbkb (part of IkappaB kinase complex) [PMID 10229185]
   input: Nfkbia [PMID 10229185]
   part of: canonical NF-kappaB signal transduction (part of tumor necrosis factor-mediated signaling pathway) [PMID 10229185]
   directly negatively regulates (-) step 13 (Nfkbia transcription regulator inhibitor activity) [PMID 10229185]
12. IkappaB kinase activity, enabled by Chuk (part of IkappaB kinase complex) [PMID 10346820]
   input: Nfkbia [PMID 10346820]
   part of: canonical NF-kappaB signal transduction (part of tumor necrosis factor-mediated signaling pathway) [PMID 10346820]
   directly negatively regulates (-) step 13 (Nfkbia transcription regulator inhibitor activity) [PMID 10346820]
13. transcription regulator inhibitor activity, enabled by Nfkbia [PMID 7963540]
   part of: negative regulation of canonical NF-kappaB signal transduction [PMID 7963540]
   directly negatively regulates (-) step 14 (NF-kappaB p50/p65 complex DNA-binding transcription activator activity, RNA polymerase II-specific) [PMID 7963540]
14. DNA-binding transcription activator activity, RNA polymerase II-specific, enabled by NF-kappaB p50/p65 complex (made of Nfkb1, Rela) [PMID 2001591]
   part of: canonical NF-kappaB signal transduction (part of tumor necrosis factor-mediated signaling pathway) [PMID 2001591]

Gene products: Birc2, Chuk, Ikbkb, Ikbkg, Nfkb1, Nfkbia, Rbck1, Rela, Ripk1, Rnf31, Sharpin, Tnf, Tnfrsf1a, Tradd, Traf2